Metabolites regulating nucleic acid sensing pathways
Cellular Metabolites Regulate Central Nucleic Acid Sensing Pathways. Julia Blay-Cadanet, et al. Front Immunol. 2021;12:635738. PMC7933466, F1

Overview of metabolites regulating nucleic acid sensing pathways. (1) Lactate inhibits the RIG-I-MAVS pathway. (2) 4-Octyl-itaconate inhibits the stability of the STING mRNA. (3) Succinate enhances Erk signaling through TLR3. Created with BioRender.com.

Candidate Homo sapiens genes, from OCR of the figure and alias matching: SUCNR1, TLR3, MAVS, KEAP1, IRF3, TBK1
